Schematic representation of the mechanism of the antithrombosis effect by miR-148a inhibition
Anti–miR-148a regulates platelet FcγRIIA signaling and decreases thrombosis in vivo in mice. Yuhang Zhou, et al. Blood. 2015 Dec 24;126(26):2871-2881. PMC4692146, F7

Schematic representation of the mechanism of the antithrombosis effect by miR-148a inhibition. Depicted is the ITAM-Syk pathway and the proposed role of TULA-2, miR-148a, and anti–miR-148a. Anti–miR-148a indirectly ameliorates ITAM-Syk–mediated platelet activation by upregulating TULA-2 expression, which further inactivates Syk and its downstream effectors.

Text mining of the figure suggests these Homo sapiens genes: SYK, UBASH3B, GP6
